MNXR144714: isotetradecanoyl-UDP-glucosyltransferase (monoglucosyl)

Reaction: UDP + Monoglucosyl-1,2 diisotetradecanoylglycerol = UDP-alpha-D-glucose + 1,2-Diisotetradecanoyl-sn-glycerol
Not balanced or not checked.

The same reaction in each source database:
- ModelSEED rxn10285 (isotetradecanoyl-UDP-glucosyltransferase (monoglucosyl)): UDP-glucose + 1,2-Diisotetradecanoyl-sn-glycerol = UDP + Monoglucosyl-1,2 diisotetradecanoylglycerol
